MNXR169872: tabersonine 3-oxygenase

Reaction: reduced [NADPH--hemoprotein reductase] (MNXM1090405) + 16-methoxytabersonine (MNXM1368846) + O2 (MNXM735438) = oxidized [NADPH--hemoprotein reductase] (MNXM1090406) + (3R)-1,2-didehydro-3-hydroxy-16-methoxy-2,3-dihydrotabersonine (MNXM176648) + H2O (WATER)
Not balanced or not checked.
Compounds:
- reduced [NADPH--hemoprotein reductase] (MNXM1090405; rheaG:11964)
- 16-methoxytabersonine (MNXM1368846; chebi:58930), C22H27N2O3, charge 1, SMILES CC[C@]12C=CC[NH+]3CC[C@@]4(C5=C(C=C(OC)C=C5)NC4=C(C(=O)OC)C1)[C@@H]32
- O2 (MNXM735438; chebi:15379), O2, charge 0, SMILES O=O
- oxidized [NADPH--hemoprotein reductase] (MNXM1090406; rheaG:11965)
- (3R)-1,2-didehydro-3-hydroxy-16-methoxy-2,3-dihydrotabersonine (MNXM176648; chebi:136640), C22H27N2O4, charge 1, SMILES CC[C@]12C=CC[NH+]3CC[C@]4(C(=NC5=C4C=CC(OC)=C5)[C@@](O)(C(=O)OC)C1)[C@@H]32
- H2O (WATER; mnx:WATER), H2O, charge 0, SMILES [H]O[H]
EC numbers: 1.14.14.50 (tabersonine 3-oxygenase)

The same reaction in each source database:
- Rhea 52480: 16-methoxytabersonine + reduced [NADPH--hemoprotein reductase] + O2 = (3R)-1,2-didehydro-3-hydroxy-16-methoxy-2,3-dihydrotabersonine + oxidized [NADPH--hemoprotein reductase] + H2O + H(+)
